Nuclear factor of activated T-cells

Organism: Homo sapiens

Reactions it takes part in:
[Nuclear factor of activated T-cells:Phosphate] => Phosphate + Nuclear factor of activated T-cells

Regulation:
protein phosphatase 3 activates (+) [Nuclear factor of activated T-cells:Phosphate]

Subunits:
Nuclear factor of activated T-cells, cytoplasmic 1 (NFATC1, UniProt O95644). Plays a role in the inducible expression of cytokine genes in T-cells, especially in the induction of the IL-2 or IL-4 gene transcription. Also controls gene expression in embryonic cardiac cells. Could regulate not only the activation and proliferation but also the differentiation and programmed death of T-lymphocytes as well as lymphoid and non-lymphoid cells
Nuclear factor of activated T-cells, cytoplasmic 2 (NFATC2, UniProt Q13469). Plays a role in the inducible expression of cytokine genes in T-cells, especially in the induction of the IL-2, IL-3, IL-4, TNF-alpha or GM-CSF
Nuclear factor of activated T-cells, cytoplasmic 4 (NFATC4, UniProt Q14934). Plays a role in the inducible expression of cytokine genes in T-cells, especially in the induction of the IL-2 and IL- 4. Transcriptionally repressed by estrogen receptors; this inhibition is further enhanced by estrogen. Increases the transcriptional activity of PPARG and has a direct role in adipocyte differentiation. May play an important role in myotube differentiation. May play a critical role in cardiac development and hypertrophy. May play a role in deafferentation-induced apoptosis of sensory neurons
Nuclear factor of activated T-cells, cytoplasmic 3 (NFATC3, UniProt Q12968). Plays a role in the inducible expression of cytokine genes in T-cells, especially in the induction of the IL-2